Isethionate (cpd03048) in ModelSEED biochemistry

formula C2H5O4S, charge -1, mass 125.0; SMILES O=S(=O)([O-])CCO; InChIKey SUMDYPCJJOFFON-UHFFFAOYSA-M

Synonyms: 2-Hydroxyethane-1-sulfonic acid; 2-Hydroxyethanesulfonate; 2-Hydroxyethanesulfonate(1-); 2-Hydroxyethanesulfonic acid; 2-hydroxyethane-1-sulfonate; 2-hydroxyethane-1-sulfonic acid; 2-hydroxyethanesulfonate; 2-hydroxyethanesulfonic acid

KEGG C05123; MetaCyc CPD-3745; ChEBI 61904; BiGG isetac

Formed in:
- H2O [inside] + ATP [inside] + Isethionate [outside] => ADP [inside] + Phosphate [inside] + H+ [inside] + Isethionate [inside] (rxn05594)
- Sulfoacetaldehyde + AH2 <=> Isethionate + A (rxn06187, EC 1.1.1.313)
- Isethionate [inside] <=> Isethionate [outside] (rxn08759)
- H+ [outside] + Isethionate [outside] <=> H+ [inside] + Isethionate [inside] (rxn12535)
- NADPH + H+ + Sulfoacetaldehyde <=> NADP + Isethionate (rxn39348, EC 1.1.1.313)
- Na+ [outside] + Isethionate [outside] <=> Na+ [inside] + Isethionate [inside] (rxn55720)
Consumed in:
- 2 Cytochrome c3+ + Isethionate <=> 2 Cytochrome c2+ + Sulfoacetaldehyde (rxn04790, EC 1.1.2.-)
- O2 + FMNH2 + Isethionate => H2O + FMN + Sulfite + Glycolaldehyde (rxn08467, EC 1.14.14.5)
- O2 + 4 H+ + Isethionate + Acceptor <=> 2 H2O + Sulfoacetaldehyde + Donor-H2 (rxn23912, EC 1.1.1.-)
- O2 + Isethionate + Donor-H2 <=> 2 H2O + Sulfoacetaldehyde + Acceptor (rxn42294)
- Isethionate => Acetaldehyde + Sulfite (rxn54875)
- NAD + Isethionate <=> NADH + H+ + Sulfoacetaldehyde (rxn55704)